A compound

Properties
* Formula: C21H20O8
* Exact mass: 400.1158
* Mol weight: 400.38

Classification
* Phytochemical compounds > Phenylpropanoids > Lignans > Lignans

Name of this compound: alpha-Peltatin
KEGG compound C10729

Cross-references
* CAS: 568-53-6
* PubChem: 12912
* ChEBI: 10324
* KNApSAcK: C00002615
* J-GLOBAL: J13.797I
